A drug

Properties:
- Formula: C21H29N6O5P. C4H4O4
- Exact mass: 592.2047
- Mol weight: 592.54

Efficacy:
- Antiviral, Reverse transcriptase inhibitor

Targets:
- HIV-1 reverse transcriptase

Pathways of the targets:
- Viral genome structure (ko03230)
- Viral replication (ko03240)
- Viral life cycle - HIV-1 (ko03250)
- Virion - Human immunodeficiency virus (ko03260)

Class:
- Antiviral
- DG01890  Nucleoside reverse transcriptase inhibitor (NRTI)
- DG03107  Anti-HIV agent
- DG01656  HIV reverse transcriptase inhibitor

The drug described above: Tenofovir alafenamide monofumarate (USAN)
KEGG drug D13304

Classification:
- Anatomical Therapeutic Chemical (ATC) classification > J ANTIINFECTIVES FOR SYSTEMIC USE > J05 ANTIVIRALS FOR SYSTEMIC USE > J05A DIRECT ACTING ANTIVIRALS > J05AF Nucleoside and nucleotide reverse transcriptase inhibitors > J05AF13 Tenofovir alafenamide
- Drug groups > Antiviral > DG01890  Nucleoside reverse transcriptase inhibitor (NRTI) > DG01223  Tenofovir
- Drug groups > Antiviral > DG03107  Anti-HIV agent > DG01656  HIV reverse transcriptase inhibitor > DG01223  Tenofovir

Comment:
- Prevention or treatment of HIV infection
- ATC code: J05AF13
- Chemical structure group: DG01223
- Product (DG01223): D01982<JP/US> D10605<JP/US>

Cross-references:
- PubChem: 528403377
